# C4BPA
Organism: Homo sapiens
Protein name: C4b-binding protein alpha chain

Receptors in cell-cell communication lists:
CD40 (Tumor necrosis factor receptor superfamily member 5): listed by CellTalkDB, Cellinker (via LIANA), ConnectomeDB2025, ICELLNET v2, LIANA consensus, LRdb, NicheNet v2, OmniPath ligrecextra, Ramilowski 2015, connectomeDB2020, iTALK; Cytokine: TNF; secreted ligand; literature supported; PMID 12818164
LRP1 (Prolow-density lipoprotein receptor-related protein 1): listed by CellTalkDB, Cellinker (via LIANA), ConnectomeDB2025, LIANA consensus, LRdb, NicheNet v2, OmniPath ligrecextra, Ramilowski 2015, connectomeDB2020, iTALK; secreted ligand; literature supported; PMID 11705989
BMPR2 (Bone morphogenetic protein receptor type-2): listed by CellTalkDB, Cellinker (via LIANA), LIANA consensus, LRdb, NicheNet v2, OmniPath ligrecextra, Ramilowski 2015, connectomeDB2020, iTALK; secreted ligand; literature supported; PMID 15188402